# oleoyl-CoA,[reduced NADPH---hemoprotein reductase]:oxygen oxidoreductase (omega-hydroxylating)
KEGG reaction R10999

Equation:
Oleoyl-CoA + [Reduced NADPH---hemoprotein reductase] + Oxygen <=> 18-Hydroxyoleoyl-CoA + [Oxidized NADPH---hemoprotein reductase] + H2O

Compounds:
- H2O (C00001, H2O)
- Oxygen (C00007, O2)
- Oleoyl-CoA (C00510, C39H68N7O17P3S)
- [Reduced NADPH---hemoprotein reductase] (C03024)
- [Oxidized NADPH---hemoprotein reductase] (C03161)
- 18-Hydroxyoleoyl-CoA (C21005, C39H68N7O18P3S)

Substrate-product pairs:
- Oleoyl-CoA / 18-Hydroxyoleoyl-CoA (RC00797)

Enzymes:
- long-chain acyl-CoA omega-monooxygenase (EC 1.14.14.129)
- Transferred to 1.14.14.129 (EC 1.14.13.204)

Cross-references:
- RHEA: 45075
